Organism: Clostridium phytofermentans ISDg
Source: RegPrecise 3
Regulator type: RNA regulatory element
Size: 1 genes in 1 operons
Method: comparative genomics reconstruction; positions are relative to the first gene's start codon

Regulated operons:
- serS. Element: TCACGGTGATGATAA... at -392 (score 97.5). Genes: serS: Seryl-tRNA synthetase (EC 6.1.1.11).

Regulon: T-box(Ser) regulon
Biological process: Amino acid metabolism
Effector: Ser-tRNA
Regulator family: RF00230
Regulog: T-box(Ser) - Clostridiaceae
